MetaCyc pathway class: Nitric Oxide Biosynthesis

ModelSEED biochemistry holds 8 reactions in this class.

Broader classes: Metabolic Regulator Biosynthesis

Pathways whose reactions all fall in this class (3):
- nitric oxide biosynthesis I (plants) (2 reactions)
- nitric oxide biosynthesis II (mammals) (4 reactions)
- nitric oxide biosynthesis III (bacteria) (2 reactions)